TIE1/TEK

Organism: Homo sapiens
Source: NetPath / Institute of Bioinformatics TEK

Steps (the source gives no order; links and order are inferred where one step's product is used by another):

Step 1: Transport
Moves between compartments (not named in the source): FOXO1
Evidence (PubMed): 15132996
Next: step 2

Step 2: Phosphorylation
Inputs: FOXO1
Outputs: FOXO1 {O-phospho-serine at 256, O-phospho-threonine at 24} [cytoplasm]

Step 3: Binding
Participants: DOK2, TEK
Evidence (PubMed): 11689432, 10521483, 12665569, 9764820

Step 4: Binding
Participants: NCK1:PAK1 [cytoplasm], DOK2
Where:
  NCK1:PAK1 = complex of NCK1, PAK1
Evidence (PubMed): 11689432

Step 5: Transport
Moves between compartments (not named in the source): RHOA
Evidence (PubMed): 12816861

Step 6: Binding
Participants: ANGPT1, ANGPT2
Evidence (PubMed): 10514510

Step 7: Binding
Participants: GRB2, TEK
Evidence (PubMed): 7478529, 10521483

Step 8: Binding
Participants: DOK2, RASA1
Evidence (PubMed): 9764820

Step 9: Binding
Participants: TNIP2, TEK
Evidence (PubMed): 12609966

Step 10: Binding
Participants: TEK, GRB14
Evidence (PubMed): 10521483

Step 11: Binding
Participants: NCK1, DOK2
Evidence (PubMed): 11689432, 9764820

Step 12: Binding
Participants: ANGPT2, TEK
Evidence (PubMed): 9723709, 10051567, 9204896, 12427764, 15284220

Step 13: Binding
Participants: TIE1, TEK
Evidence (PubMed): 15851516

Step 14: Binding
Participants: SHC1, TEK
Evidence (PubMed): 14665640

Step 15: Binding
Participants: ANGPT1
Evidence (PubMed): 10514510, 15769741, 15284220

Step 16: Transport
Moves between compartments (not named in the source): RAC1
Evidence (PubMed): 12816861

Step 17: Binding
Participants: PTPN11, TEK
Evidence (PubMed): 7478529, 10521483

Step 18: Binding
Participants: TIE1, PIK3R1
Evidence (PubMed): 11865050

Step 19: Binding
Participants: ANGPT1, TEK
Evidence (PubMed): 9723709, 10051567, 8980223, 8980224, 12427764, 15284220

Step 20: Binding
Participants: ANGPT4
Evidence (PubMed): 15284220

Step 21: Binding
Participants: TEK, PIK3R2:PIK3R1 [plasma membrane]
Where:
  PIK3R2:PIK3R1 = complex of PIK3R2, PIK3R1
Evidence (PubMed): 10521483

Step 22: Binding
Participants: TEK, ANGPT4
Evidence (PubMed): 10051567, 15284220

Step 23: Binding
Participants: GRB7, TEK
Evidence (PubMed): 10521483

Step 24: Binding
Participants: ANGPTL1
Evidence (PubMed): 15284220

Step 25: Binding
Participants: STAT5A, TEK
Evidence (PubMed): 14726409

Step 26: Binding
Participants: STAT5B, TEK
Evidence (PubMed): 14726409

Step 27: Binding
Participants: ANGPT2
Evidence (PubMed): 10514510, 15769741, 15284220

Step 28: Binding
Participants: PIK3R2:ITGB1:PTK2:PIK3R1:ITGA5 [plasma membrane], TEK
Where:
  PIK3R2:ITGB1:PTK2:PIK3R1:ITGA5 = complex of PIK3R2, ITGB1, PTK2, PIK3R1, ITGA5
Evidence (PubMed): 16157706

Step 29: Binding
Participants: TEK, ANGPTL1
Evidence (PubMed): 10051567, 15284220

Step 30: Binding
Participants: TEK
Evidence (PubMed): 11080633

Step 31: Phosphorylation
Inputs: RAF1
Outputs: RAF1 {phosphorylated residue}

Step 32: Phosphorylation
Inputs: ELK1
Outputs: ELK1 {phosphorylated residue}

Step 33: Phosphorylation
Inputs: PTK2
Outputs: PTK2 {phosphorylated residue}

Step 34: Phosphorylation
Inputs: STAT5B
Outputs: STAT5B {phosphorylated residue}

Step 35: Phosphorylation
Inputs: MAPK1
Outputs: MAPK1 {phosphorylated residue}

Step 36: Phosphorylation
Inputs: AKT1
Outputs: AKT1 {phosphorylated residue}

Step 37: Phosphorylation
Inputs: TIE1
Outputs: TIE1 {phosphorylated residue}
Catalyst: TIE1
Evidence (PubMed): 11865050

Step 38: Phosphorylation
Inputs: DOK2
Outputs: DOK2 {phosphorylated residue} [cytoplasm]
Catalyst: TEK
Evidence (PubMed): 11689432, 12665569, 9764820

Step 39: Phosphorylation
Inputs: MAPK3
Outputs: MAPK3 {phosphorylated residue}

Step 40: Phosphorylation
Inputs: NOS3
Outputs: NOS3 {O-phospho-serine at 1177}

Step 41: Phosphorylation
Inputs: MAPK14
Outputs: MAPK14 {phosphorylated residue}

Step 42: Phosphorylation
Inputs: SHC1
Outputs: SHC1 {phosphorylated residue} [cytoplasm]

Step 43: Phosphorylation
Inputs: MAP2K1
Outputs: MAP2K1 {phosphorylated residue}

Step 44: Phosphorylation
Inputs: NCK1
Outputs: NCK1 {phosphorylated residue}

Step 45: Phosphorylation
Inputs: FES
Outputs: FES {phosphorylated residue}
Catalyst: FES
Evidence (PubMed): 11801735

Step 46: Phosphorylation
Inputs: STAT5A
Outputs: STAT5A {phosphorylated residue}

Step 47: Phosphorylation
Inputs: BMX
Outputs: BMX {phosphorylated residue} [Plasma Membrane]

Step 48: Phosphorylation
Inputs: TIE1
Outputs: TIE1 {phosphorylated residue} [plasma membrane]
Catalyst: TEK
Evidence (PubMed): 15851516

Step 49: Phosphorylation
Inputs: PXN
Outputs: PXN {phosphorylated residue}

Step 50: Phosphorylation
Inputs: MAP2K2
Outputs: MAP2K2 {phosphorylated residue}

Step 51: Phosphorylation
Inputs: TEK
Outputs: TEK {O4'-phospho-tyrosine at 1048, O4'-phospho-tyrosine at 992, O4'-phospho-tyrosine at 1108, O4'-phospho-tyrosine at 1102, O-phospho-serine at 1119, O4'-phospho-tyrosine at 897} [plasma membrane]
Catalyst: TEK
Evidence (PubMed): 9723709, 10521483, 11513602, 12665569, 11801735, 11080633

Step 52: Phosphorylation
Inputs: PAK1
Outputs: PAK1 {O-phospho-serine at 204, O-phospho-serine at 199, O-phospho-threonine at 423}

Step 53: Phosphorylation
Inputs: GRB7
Outputs: GRB7 {phosphorylated residue}

Members (23): AKT1, BMX, DOK2, ELK1, FES, FOXO1, GRB7, MAP2K1, MAP2K2, MAPK1, MAPK14, MAPK3, NCK1, NOS3, PAK1, PTK2, PXN, RAF1, SHC1, STAT5A, STAT5B, TEK, TIE1